As shown in , compound 11 was synthesized from D-mannose (9, 16.5 g, 92 mmol) following a previously reported procedure with slight modifications
A Biosynthetic Pathway for BE-7585A, A 2-Thiosugar-containing Angucycline-type Natural Product. Eita Sasaki, et al. J Am Chem Soc. ;132(21):7405-7417. PMC2881590, Scheme 1

As shown in , compound 11 was synthesized from D-mannose (9, 16.5 g, 92 mmol) following a previously reported procedure with slight modifications. Accordingly, to a small portion of 9 (~30 mg) in acetic anhydride (63 mL) was added 70% perchloric acid (5 drops). The remaining 9 was slowly added to the reaction mixture over a 20-min period, keeping the reaction temperature at 40–45 °C. The resulting mixture was stirred at room temperature for 1 h and then cooled to 15 °C. Phosphorus tribromide (13 mL) was added dropwise to the reaction with the reaction temperature kept at 20–25 °C. Cold water (8.3 mL) was slowly added to the resulting mixture, and the reaction was kept at room temperature for 1.5 h. After cooling to 10 °C, a chilled solution of sodium acetate trihydrate (50 g, 370 mmol) in water was slowly added with the temperature kept at 25–30 °C. The reaction mixture was stirred at room temperature for 20 min and poured onto ice. The resulting mixture was extracted with methylene chloride (100 mL × 2) and washed sequentially with cold saturated sodium bicarbonate and cold water. The solution was dried over anhydrous Na2SO4 and evaporated in vacuo. The obtained crude mixture, which contained 2,3,4,6-tetra-O-acetyl-α-D-mannopyranose (10) byproduct, was thoroughly washed with anhydrous diethyl ether to give the desired product 11 as a white powder (6.7 g, 19 mmol, 21%). The 1H NMR spectral data of 11 is consistent with those previously reported.

Candidate Homo sapiens genes, from OCR of the figure and alias matching: PTPN5, KLK15, ADCY10
